alfuzosin
organism not stated, Comparative Toxicogenomics Database, MeSH C047638

Interactions in context:
- alfuzosin binds to and results in decreased activity of ADRA1A protein (PMID 20126606, 7913781)
- alfuzosin binds to and results in decreased activity of ADRA1B protein (PMID 20126606, 7913781)
- alfuzosin binds to and results in decreased activity of ADRA1D protein (PMID 20126606)
